Published model mus_musculus: Polycyclic aromatic hydrocarbon degradation
Organism: an organism that the file does not name
6 reactions.
The model file names no subsystems; reactions are grouped by the subsystem or pathway that their identifiers have in BiGG, VMH, KEGG or MetaCyc, so a group may be only a fragment of its pathway.

1. rxn03710
   Oxygen + 3,4-Dihydroxyfluorene → 2-Hydroxy-4-(1-oxo-1,3-dihydro-2H-inden-2-ylidene)-but-2-enoic acid  (cytosol)

2. rxn03712
   Oxygen + 1,2-Dihydroxyfluorene → 2-Hydroxy-4-(2-oxo-1,3-dihydro-2H-inden-1-ylidene)but-2-enoic acid  (cytosol)

3. rxn03922
   Oxygen + Phenanthrene-3,4-diol → 2-Hydroxy-2H-benzo[h]chromene-2-carboxylate  (cytosol)

4. rxn06948
   CH3-R + 1-Phenanthrol → R + 1-Methoxyphenanthrene  (cytosol)

5. rxn06984
   NADH + Oxygen + H+ + Phenanthracene → (+)-cis-3,4-Dihydrophenanthrene-3,4-diol  (cytosol)

6. rxn07502
   Anthracene-9,10-dihydrodiol → 2 H+ + 9,10-Dihydroxyanthracene  (cytosol)